Cysteine Metabolism in Escherichia coli S88
Subsystem of iECS88_1305, a genome-scale metabolic model of Escherichia coli S88. It holds 14 reactions and 25 genes.

1. Alanyl aminopeptidase (cys-gly), EC 3.4.11.2, 3.4.13.18, 3.4.11.23, 3.4.11.1, 3.4.13.-
   Cys Gly + H2O -> L-Cysteine + Glycine  (cytosol)
   Genes: pepD or pepN or pepA or pepB

2. Cysteine Desulfhydrase, EC 4.4.1.28, 4.4.1.8, 4.4.1.1
   L-Cysteine + H2O -> Hydrogen sulfide + Ammonium + Pyruvate  (cytosol)
   Genes: tnaA or metC

3. Cysteine synthase, EC 2.5.1.47, 2.5.1.65
   O-Acetyl-L-serine + Hydrogen sulfide -> Acetate + L-Cysteine + H+  (cytosol)
   Genes: cysK or cysM

4. D-cysteine desulfhydrase, EC 4.4.1.15
   D-Cysteine + H2O -> Hydrogen sulfide + Ammonium + Pyruvate  (cytosol)
   Genes: yedO

5. L-cysteine sulfinic acid desulfurase, EC 4.1.1.12, 4.4.1.1
   3-Sulfino-L-alanine + 2 H+ -> L-Alanine + Sulfur dioxide  (cytosol)
   Genes: csdA

6. 3-mercaptopyruvate sulfurtransferase, EC 2.8.1.2
   Hydrogen cyanide + Mercaptopyruvate -> H+ + Pyruvate + Thiocyanate  (cytosol)
   Genes: sseA

7. Sulfate adenyltransferase, EC 2.7.7.4
   ATP + GTP + H2O + Sulfate -> Adenosine 5'-phosphosulfate + GDP + Phosphate + Diphosphate  (cytosol)
   Genes: cysN and cysD

8. Adenylyl-sulfate kinase, EC 2.7.1.25
   Adenosine 5'-phosphosulfate + ATP -> ADP + H+ + 3'-Phosphoadenylyl sulfate  (cytosol)
   Genes: cysC

9. Phosphoadenylyl-sulfate reductase (thioredoxin), EC 1.8.4.8
   3'-Phosphoadenylyl sulfate + Reduced thioredoxin -> 2 H+ + Adenosine 3',5'-bisphosphate + Sulfite + Oxidized thioredoxin  (cytosol)
   Genes: (cysH and trxC) or (cysH and trxA)

10. 3',5'-bisphosphate nucleotidase, EC 3.1.3.7, 3.1.3.97
   H2O + Adenosine 3',5'-bisphosphate -> AMP + Phosphate  (cytosol)
   Genes: cysQ

11. Sulfite reductase (NADPH2), EC 1.8.1.2
   5 H+ + 3 NADPH + Sulfite -> 3 H2O + Hydrogen sulfide + 3 NADP+  (cytosol)
   Genes: cysI and cysJ

12. Phosphoadenylyl-sulfate reductase (glutaredoxin), EC 1.8.4.8
   Glutaredoxin (reduced) + 3'-Phosphoadenylyl sulfate -> Glutaredoxin (oxidized) + 2 H+ + Adenosine 3',5'-bisphosphate + Sulfite  (cytosol)
   Genes: (cysH and grxA) or (cysH and grxB) or (cysH and ydhD) or (cysH and grxC)

13. Serine O-acetyltransferase, EC 2.3.1.30
   Acetyl-CoA + L-Serine <-> O-Acetyl-L-serine + CoA  (cytosol)
   Genes: cysE

14. S-sulfo-L-cysteine sulfite lyase
   2 Reduced glutathione + S-Sulfo-L-cysteine -> L-Cysteine + Oxidized glutathione + H+ + Sulfite  (cytosol)

Genes: cysC, pepD, pepN, pepA, pepB, cysQ, yedO, tnaA, metC, cysK, cysM, csdA, sseA, cysH, trxC, trxA, grxA, grxB, ydhD, grxC, cysN, cysD, cysE, cysI, cysJ